MNXR152243: TECA4S

Reaction: 30 UDP-N-acetyl-alpha-D-galactosamine + 30 UDP-alpha-D-glucose + H2O = 30 UDP + 30 UMP + Minor teichoic acid (acetylgalactosamine glucose phosphate, n=30)
Not balanced or not checked.

The same reaction in each source database:
- ModelSEED rxn10197 (TECA4S): H2O + 30 UDP-glucose + 30 UDP-N-acetyl-D-galactosamine = 30 UDP + 30 H+ + 30 UMP + tcam
